MNXR174817: ATP phosphohydrolase (disaccharide-importing)

Reaction: H(+) [side 1] + ADP [side 1] + N-acetyl-beta-D-glucosaminyl-(1->4)-D-glucosamine [side 1] + phosphate [side 1] = ATP [side 1] + N-acetyl-beta-D-glucosaminyl-(1->4)-D-glucosamine [side 2] + H2O [side 1]
Mass and charge balanced. Transport between compartments.
EC numbers: 3.6.3.18 (Transferred entry: 7.5.2.2)

The same reaction in each source database:
- ModelSEED rxn18497 (ATP phosphohydrolase (disaccharide-importing); 3.6.3.18-RXN.ce.metaexp.CPD-12274_CPD-12274; oligosaccharide-transporting ATPase): H2O [inside] + ATP [inside] + 2-(acetylamino)-4-O-(2-amino-2-deoxy-beta-D-glucopyranosyl)-2-deoxy-beta-D-glucopyranose [outside] = ADP [inside] + Phosphate [inside] + H+ [inside] + 2-(acetylamino)-4-O-(2-amino-2-deoxy-beta-D-glucopyranosyl)-2-deoxy-beta-D-glucopyranose [inside]
